Automatic matches of the figure's words to Homo sapiens gene names (unchecked): NKD1, FZD2, WNT3A, FZD7, WNT3, TET1, LRP5, MCM10, DVL3, SFRP1, TCF4, PDGFRA, GSK3B, NPC2, SFRP2, SMAD3, SMAD4, RUNX3, RUVBL1, STAT3, JAK2, HTR2C, JAK1, TYK2, UGT2B10, RRH, UST, ESR1, COL4A1, UGT2A2, ACTA2, SMAD2, TIMP2, DAB2, MAP2K7

Caption: (A) Partial network of Wnt signaling; red squares designate mRNAs upregulated by at least 1.5-fold in response to L-WRN+. (B) Proliferative signaling network focused on Ki-67 and Sp1. (C) Partial network of TGF-β signaling. Up and downregulated mRNAs in panels A–C were defined using RNA-sequencing; red squares designate mRNAs upregulated by at least 1.5-fold in respone to L-WRN+; blue squares designate downregulated mRNAs. Green connecting lines indicate activation, red connecting lines indicate inhibition, and gray lines indicate mixed or uncertain effects, according to previously published studies contained in the curated MetaCore database. (D & E) Wnt pathway targets Axin2 and c-Myc compared amongst treated islets using qRT-PCR. Islets (75) were cultured for indicated times in CMRL-1066 medium containing 10% FBS and 5 mM glucose ± 5 mM LiCl or in 50% Wnt3a, R-spondin-3 and Noggin conditioned medium (L-WRN) ± Y-27632 and SB-431542 inhibitors as indicated. Samples were processed for qRT-PCR and levels of mRNA for Axin2 and c-Myc were determined as described in . Transcripts were normalized to β-actin at the corresponding time point. Data are the means ± SE of n = 3 biological replicates. *P<0.05, **P<0.01 and ***P<0.001 denote significant differences between the treatment condition and the control.
Paper: A Novel Strategy to Increase the Proliferative Potential of Adult Human β-Cells While Maintaining Their Differentiated Phenotype. Haytham Aly, et al. PLoS One. 2013;8(6):e66131. PMC3680388, Figure 5
Pathway figure: Novel Strategy to Increase the Proliferative Potential of Adult Human Beta-Cells While Maintaining Their Differentiated Phenotype
